Organism: Neurospora crassa (strain ATCC 24698 / 74-OR23-1A / CBS 708.71 / DSM 1257 / FGSC 987)

Sub-pathway: XMP from IMP
Step 1 of 1: Inosine-5'-monophosphate dehydrogenase, gene NCU03117, UniProt Q7SFX7, EC 1.1.1.205
  IMP + NAD(+) + H2O = XMP + NADH + H(+) [RHEA:11708]
  Cofactors: K(+)
  Regulation: Mycophenolic acid (MPA) is a non-competitive inhibitor that prevents formation of the closed enzyme conformation by binding to the same site as the amobile flap. In contrast, mizoribine monophosphate (MZP) is a competitive inhibitor that induces the closed conformation. MPA is a potent inhibitor of mammalian IMPDHs but a poor inhibitor of the bacterial enzymes. MZP is a more potent inhibitor of bacterial IMPDH.
  Location: Cytoplasm
  Function: Catalyzes the conversion of inosine 5'-phosphate (IMP) to xanthosine 5'-phosphate (XMP), the first committed and rate-limiting step in the de novo synthesis of guanine nucleotides, and therefore plays an important role in the regulation of cell growth.
  Evidence for the pathway: by sequence model

Pathway: XMP biosynthesis via de novo pathway (purine metabolism) in Neurospora crassa (strain ATCC 24698 / 74-OR23-1A / CBS 708.71 / DSM 1257 / FGSC 987).
